urease (EC 3.5.1.5): catalytic mechanism

Ureases hydrolyse urea into ammonia and carbamate. Ureases have been isolated from a wide range of bacteria, fungi and higher plants where it allows the organism to use urea as a nitrogen source. Ureases uses an almost unique bi-nickel catalytic centre which is liganded by a carbamylated lysine. The mechanism of this enzyme has been subject to debate since the early 1920s and the precise steps in catalysis remain unclear [PMID:20471401].
Reference protein: Urease subunit gamma, ureA (P18316) of Klebsiella aerogenes (Enterobacter aerogenes); Urease subunit beta, ureB (P18315) of Klebsiella aerogenes (Enterobacter aerogenes); Urease subunit alpha, ureC (P18314) of Klebsiella aerogenes (Enterobacter aerogenes)
Reaction: urea (CHEBI:16199) + water (CHEBI:15377) => carbon dioxide (CHEBI:16526) + 2 ammonia (CHEBI:16134)

Mechanism proposal 1 (rating 3 of 3): The active site contains two nickels. Carbamylated lysine 217 provides an oxygen ligand to each nickel. One nickel ion is coordinated by three ligands: two histidines (246 and 272) and the carbamylated lysine 217 (with low occupancy of a fourth ligand) and the second is coordinated by five ligands: two histidines (136 and 134), aspartate 360, a water and the carbamylated lysine 217. Urea enters the active site and ligates to Ni-1 to complete its tetrahedral coordination. It also forms a hydrogen bond to histidine 219 which polarises the urea carbonyl. Histidine 320 acts as a general base and abstracts a proton from the Ni-2 water ligand, the resulting hydroxide ligand of Ni-2 then attacks the urea carbonyl carbon. The resulting tetrahedral intermediate decomposes, with the assistance of an unidentified general acid, to ammonia and Ni bound carbamylate which then dissociates.
Step 1. Asp221 deprotonates His219, which in turn deprotonates the nickel bound urea, forming the active conformer for this mechanism.
Step 2. His320 deprotonates nickel bound water, which initiates a nucleophilic attack on the nickel bound urea in an addition reaction.
Step 3. The tetrahedral intermediate collapses, eliminating ammonia with concomitant deprotonation of His320.
Step 4. Carbamate dissociates from the active site and is spontaneously converted to carbon dioxide and a second molecule of ammonia
Chemical components: bimolecular nucleophilic addition, unimolecular elimination by the conjugate base, deamination, reaction occurs outside the enzyme, proton transfer, intramolecular elimination
References: Wide-Open Flaps Are Key to Urease Activity (PMID:22670767); Computational Modeling of the Mechanism of Urease (PMID:20886006); doi:10.1016/j.molcatb.2009.01.003; doi:10.1021/ja000202v; Characterization of the Mononickel Metallocenter in H134A Mutant Urease (PMID:8702515); Structures of theKlebsiella aerogenesUrease Apoenzyme and Two Active-Site Mutants†,‡ (PMID:8718850); Site-directed mutagenesis ofKlebsiella aerogenesurease: Identification of histidine residues that appear to function in nickel ligation, substrate binding, and catalysis (PMID:8318888); Kinetic and Structural Characterization of Urease Active Site Variants†,‡ (PMID:10913264); Chemical Rescue ofKlebsiella aerogenesUrease Variants Lacking the Carbamylated-Lysine Nickel Ligand†,‡ (PMID:9558361); The crystal structure of urease from Klebsiella aerogenes (PMID:7754395)

Mechanism proposal 2 (rating 3 of 3): A third proposal is the elimination reaction from Barios and Lippard [PMID:11300826] has also been proposed on the observation of cyanic intermediates. Theoretical work by Estiu and Merz [PMID:16584179, PMID:17676790] suggests that the elimination pathway may occur in competition with the more traditionally proposed mechanisms.
Step 1. Asp221 deprotonates His219, which in turn abstracts a proton from the Ni(II) bound urea, forming a negatively charged intermediate.
Step 2. His320 deprotonats Asp221.
Step 3. The negatively charged intermediate collapses, eliminating ammoinia, which abstracts the proton from His320.
Step 4. Cyanic acid is the product of this enzyme mechanism, thus it is likely that the final hydrolysis occurs outside of the active site.
Step 5. Ammonia is eliminated in the final non-enzyme catalysed step of the reaction.
Step 6. Inferred step to regenerate the enzyme's active site. Two water molecules displace the product to form the ground state. It is unclear how the His219 returns to it's native state, we have represented a water facilitated tautomerisation reaction here.
Chemical components: bimolecular nucleophilic addition, inferred reaction step, reaction occurs outside the enzyme, native state of enzyme regenerated, intramolecular elimination
References: Characterization of the Mononickel Metallocenter in H134A Mutant Urease (PMID:8702515); Wide-Open Flaps Are Key to Urease Activity (PMID:22670767); doi:10.1016/j.molcatb.2009.01.003; Catalyzed Decomposition of Urea. Molecular Dynamics Simulations of the Binding of Urea to Urease† (PMID:16584179); Competitive Hydrolytic and Elimination Mechanisms in the Urease Catalyzed Decomposition of Urea (PMID:17676790)

Mechanism proposal 3 (rating 2 of 3): Proposed by Benini et al. for Bacillus pasteurii enzyme, urea binds in a bidentate manner with its carbonyl oxygen bound to Ni1 and one of the amino group bound to Ni2, thus replacing three water moieties, leaving only the bridging hydroxide. This hydroxide attacks urea to give the tetrahedral transition state leading to formation of ammonia and carbamate.
Step 1. Urea binds in a bindentate manner, displacing the active site water molecules. The bridging hydroxide group initiates a nucleophillic attack on the carbamyl carbon, forming a tetrahedral intermediate.
Step 2. The unbound NH2 group of the tetrahedral intermediate deprotonates His320.
Step 3. The tetrahedral intermediate collapses, eliminating ammonia. The products then dissociate from the active site, replaced by water molecules.
Step 4. In an inferred step, His320 abstracts a proton from one of the incoming water molecules to regenerate the enzyme's active site.
Step 5. The carbamate product rearranges outside of the active site to produce carbon dioxide and ammonia.
Chemical components: inferred reaction step, unimolecular elimination by the conjugate base, reaction occurs outside the enzyme, proton transfer, intramolecular elimination
References: A new proposal for urease mechanism based on the crystal structures of the native and inhibited enzyme from Bacillus pasteurii: why urea hydrolysis costs two nickels (PMID:10368287); Wide-Open Flaps Are Key to Urease Activity (PMID:22670767); Computational Modeling of the Mechanism of Urease (PMID:20886006); doi:10.1016/j.molcatb.2009.01.003; Characterization of the Mononickel Metallocenter in H134A Mutant Urease (PMID:8702515); Structures of Cys319 Variants and Acetohydroxamate-InhibitedKlebsiella aerogenesUrease†,‡ (PMID:9201965); Molecular Details of Urease Inhibition by Boric Acid: Insights into the Catalytic Mechanism (PMID:15038715); Structure-based rationalization of urease inhibition by phosphate: novel insights into the enzyme mechanism (PMID:11713685)

Catalytic residues:
- Lys217 (Lys217 in PDB 1fwj chain C, CATH 3.20.20.140), ptm, Kcx: activator, metal ligand
- Asp360 (Asp360 in PDB 1fwj chain C, CATH 3.20.20.140): activator, metal ligand
- His320 (His320 in PDB 1fwj chain C, CATH 3.20.20.140): proton acceptor, proton donor
- His134 (His134 in PDB 1fwj chain C, CATH 3.20.20.140): metal ligand
- His136 (His136 in PDB 1fwj chain C, CATH 3.20.20.140): metal ligand
- His246 (His246 in PDB 1fwj chain C, CATH 3.20.20.140): metal ligand
- His272 (His272 in PDB 1fwj chain C, CATH 3.20.20.140): metal ligand
- His219 (His219 in PDB 1fwj chain C, CATH 3.20.20.140): proton acceptor, proton donor, proton relay
- Asp221 (Asp221 in PDB 1fwj chain C, CATH 3.20.20.140): activator, proton acceptor, proton donor
- Arg336 (Arg336 in PDB 1fwj chain C, CATH 3.20.20.140): activator
